Pathway figure: Genes upregulated after RSV infection
Paper: A Simple Screening Approach To Prioritize Genes for Functional Analysis Identifies a Role for Interferon Regulatory Factor 7 in the Control of Respiratory Syncytial Virus Disease. Jacqueline U. McDonald, et al. mSystems. 2016 May-Jun;1(3):e00051-16. PMC5069771, F2
Possible Homo sapiens genes, matched automatically to the figure's text: TNFSF13B, SAMD9L, IFNA13, CCL8, ELANE, CHI3L1, HP, IL20, SERPINA3, TNF, MMP8, CCL5, CXCL9, MMP9, BPGM, CCL7, SERPING1, IL18BP, CXCL8, LTF, IL10, TF, LCN2, DEFA4, OLFM4, C3, SCGB1A1, CXCL2, IFNG, IL6, CCL4, IL15, TFF2, ISG15, CXCL11, FCGR1A, CD14, KLRD1, HLA-B, IFITM3, LGALS9, LILRB4, CEACAM6, TSPAN8, KLRB1, OSMR, IFITM1, MYD88, IFIT5, CEACAM8, CTNNAL1, RTP4, FCER1A, HLA-G, LAMP3, ADGRG1, MS4A6A, OTOF, ANXA3, GNLY, HSPA8, CD177, OAS2, MPO, PRF1, GMPR, ALOX15, PSMB9, OAS1, GZMB, HERC5, TMC5, RSAD2, PSMB8, AHSP, CMPK2, OAS3, CA1, S100A12, DEFA1, CAT, IRGM, NMI, EIF2AK2, GBP2, USP18, NFKBIA, RTN1, OASL, ALAS2, MUC5AC, GBP1, NOS2, GBP4, AIM2, DHX58, MX1, HBD, LAP3, IFIT1, EPSTI1, DAXX, HELZ2, PLAC8, VDR, PARP9, ISG20, STAT2, AIF1, UBD, ALYREF, IRF7, XRCC5, LMNA, PFDN5, MX2, ATF3, JUN, BATF2

Caption: Pathway analysis of genes upregulated after RSV infection. The top 130 genes identified by a literature search are organized on the basis of their predicted functions and subcellular locations. Top candidates are indicated by bold outlining, upregulated genes are red, and downregulated genes are green. Interactions between the top 16 upregulated genes and the top 5 downregulated genes are based on known interactions in the IPA knowledge base.
